Curated chemical-gene interactions, Comparative Toxicogenomics Database
Organism: Mus musculus

Interactions in context:
- the compound inhibits the reaction [[1-Methyl-3-isobutylxanthine co-treated with Dexamethasone co-treated with INS protein co-treated with Indomethacin] results in increased expression of ADIPOQ mRNA] (PMID 30055130)
- the compound inhibits the reaction [[1-Methyl-3-isobutylxanthine co-treated with Dexamethasone co-treated with INS protein co-treated with Indomethacin] results in increased expression of ADIPOQ protein] (PMID 30055130)
- the compound inhibits the reaction [[1-Methyl-3-isobutylxanthine co-treated with Dexamethasone co-treated with INS protein co-treated with Indomethacin] results in increased expression of CEBPA mRNA] (PMID 30055130)
- the compound inhibits the reaction [Imiquimod results in increased expression of CXCL1 mRNA] (PMID 32679548)
- the compound inhibits the reaction [Imiquimod results in increased expression of CXCL15 mRNA] (PMID 32679548)
- the compound inhibits the reaction [Imiquimod results in increased expression of IGHV1-9 protein] (PMID 32679548)
- the compound inhibits the reaction [Imiquimod results in increased expression of IL17A mRNA] (PMID 32679548)
- the compound inhibits the reaction [Imiquimod results in increased expression of IL18BP mRNA] (PMID 32679548)
- the compound inhibits the reaction [Imiquimod results in increased expression of IL1B mRNA] (PMID 32679548)
- the compound inhibits the reaction [Imiquimod results in increased expression of IL6 mRNA] (PMID 32679548)
- the compound inhibits the reaction [[1-Methyl-3-isobutylxanthine co-treated with Dexamethasone co-treated with INS protein co-treated with Indomethacin] results in increased expression of PPARG mRNA] (PMID 30055130)
- the compound inhibits the reaction [[1-Methyl-3-isobutylxanthine co-treated with Dexamethasone co-treated with INS protein co-treated with Indomethacin] results in increased expression of PPARG protein] (PMID 30055130)
- the compound inhibits the reaction [Imiquimod results in increased expression of MPO protein] (PMID 32679548)
- SYN1 protein affects the susceptibility to the compound (PMID 22759588)
- the compound inhibits the reaction [Imiquimod results in increased expression of TNF protein] (PMID 32679548)

Effects on cell and tissue processes:
- the compound inhibits the reaction [Imiquimod results in increased cell population proliferation], in Skin (PMID 32679548)
- the compound inhibits the reaction [[1-Methyl-3-isobutylxanthine co-treated with Dexamethasone co-treated with INS protein co-treated with Indomethacin] results in increased fat cell differentiation], in 3T3-L1 Cells (PMID 30055130)
- the compound results in decreased fat cell differentiation, in 3T3-L1 Cells (PMID 30055130)
- the compound inhibits the reaction [[1-Methyl-3-isobutylxanthine co-treated with Dexamethasone co-treated with INS protein co-treated with Indomethacin] results in increased lipid droplet formation], in 3T3-L1 Cells (PMID 30055130)
- the compound results in decreased lipid droplet formation, in 3T3-L1 Cells (PMID 30055130)
- the compound inhibits the reaction [Imiquimod results in increased neutrophil migration], in Skin (PMID 32679548)
- the compound inhibits the reaction [[1-Methyl-3-isobutylxanthine co-treated with Dexamethasone co-treated with INS protein co-treated with Indomethacin] results in increased triglyceride biosynthetic process], in 3T3-L1 Cells (PMID 30055130)
- the compound results in decreased triglyceride biosynthetic process, in 3T3-L1 Cells (PMID 30055130)

Compound: hispidulin (MeSH C055957)
